5-Dehydro-D-fructose
KEGG compound C00273

[Properties]
- Formula: C6H10O6
- Exact mass: 178.0477
- Mol weight: 178.14

[Reactions]
- D-Fructose + NADP+ <=> 5-Dehydro-D-fructose + NADPH + H+ (R00871, EC 1.1.1.124)
- D-Fructose + Ubiquinone <=> 5-Dehydro-D-fructose + Ubiquinol (R00873, EC 1.1.5.14)
- L-Sorbose + NADP+ <=> 5-Dehydro-D-fructose + NADPH + H+ (R01694, EC 1.1.1.123)
- L-Sorbose + Oxygen <=> 5-Dehydro-D-fructose + Hydrogen peroxide (R01695, EC 1.1.3.11)
- L-Sorbose + Acceptor <=> 5-Dehydro-D-fructose + Reduced acceptor (R01696, EC 1.1.99.12)
- D-Fructose + NADP+ <=> 5-Dehydro-D-fructose + NADPH + H+ (R08651, EC 1.1.1.124)

[Cross-references]
- PubChem: 3571
- NIKKAJI: J92.810K
